Pathway figure: Scheme of the metabolic pathway and relative metabolite levels in the experimental group including control, non-gardening, and gardening subjects
Paper: Metabolite Profiling Revealed That a Gardening Activity Program Improves Cognitive Ability Correlated with BDNF Levels and Serotonin Metabolism in the Elderly. Sin-Ae Park, et al. Int J Environ Res Public Health. 2020 Jan;17(2):541. PMC7014360, Figure 2
Text mining of the figure suggests these Homo sapiens genes: SCD, ACD

Caption: Scheme of the metabolic pathway and relative metabolite levels in the experimental group including control, non-gardening, and gardening subjects. The pathway was modified from the Kyoto Encyclopedia of Genes and Genomes (KEGG) database (http://www.genome.jp/kegg/). The red characters indicate the metabolite detected by Gas chromatography time-of-flight mass spectrometry (GC-TOF-MS) and Ultrahigh-performance liquid chromatography Linear-ion-trap Orbitrap mass spectrometry (UHPLC-LTQ-Orbitrap-MS) with no significance. The colored squares (blue-to-red) represent the relative metabolite abundance in the experimental group including control, non-gardening, and gardening.
